MNXR184858: reaction in the MetaNetX namespace

Reaction: L-1-PHOSPHATIDYL-ETHANOLAMINE + lipid A-core = DIACYLGLYCEROL + lipid A-core oligosaccharide pyrophosphoethanolamine
Not balanced or not checked.
Compounds:
- L-1-PHOSPHATIDYL-ETHANOLAMINE (MNXM1108119; seedM:cpd27339), C7H12NO8P*2, charge 0, SMILES [*]C(=O)OC[C@H](COP(=O)([O-])OCC[NH3+])OC([*])=O
- lipid A-core (MNXM1371858; seedM:cpd26545), C170H295N3O94P4, charge -10, SMILES CCCCCCCCCCCCCC(=O)O[C@H](CCCCCCCCCCC)CC(=O)O[C@@H]1[C@@H](NC(=O)C[C@@H](CCCCCCCCCCC)OC(=O)CCCCCCCCCCC)[C@H](OC[C@H]2O[C@H](OP(=O)([O-])[O-])[C@H](NC(=O)C[C@H](O)CCCCCCCCCCC)[C@@H](OC(=O)C[C@H](O)CCCCCCCCCCC)[C@@H]2O)O[C@H](CO[C@]2(C(=O)[O-])C[C@@H](O[C@]3(C(=O)[O-])C[C@@H](O)[C@@H](O)[C@@H]([C@H](O)CO)O3)[C@@H](O[C@H]3O[C@H]([C@@H](O)CO)[C@@H](OP(=O)([O-])[O-])[C@H](O[C@@H]4O[C@H]([C@H](O)CO[C@H]5O[C@H]([C@@H](O)CO)[C@@H](O)[C@H](O)[C@@H]5O)[C@@H](OP(=O)([O-])[O-])[C@H](O[C@H]5O[C@H](CO[C@H]6O[C@H](CO)[C@H](O)[C@H](O)[C@H]6O)[C@@H](O)[C@H](O[C@H]6O[C@H](CO)[C@@H](O)[C@H](O)[C@H]6O[C@H]6O[C@H](CO[C@H]7O[C@H]([C@@H](O)CO[C@H]8O[C@@H](CO)[C@H](O)[C@@H](O)[C@@H]8NC(C)=O)[C@@H](O)[C@H](O)[C@@H]7O)[C@@H](O)[C@H](O)[C@H]6O)[C@H]5O)[C@@H]4O)[C@@H]3O)[C@@H]([C@H](O)CO)O2)[C@H]1OP(=O)([O-])[O-]
- DIACYLGLYCEROL (MNXM1108365; seedM:cpd26855), C5H6O5*2, charge 0, SMILES [*]C(=O)OCC(CO)OC([*])=O
- lipid A-core oligosaccharide pyrophosphoethanolamine (MNXM149103; metacycM:CPD-15242), C164H289N3O92P5, charge -9, SMILES CCCCCCCCCCCCCC(=O)O[C@H](CCCCCCCCCCC)CC(=O)O[C@@H]1[C@@H](NC(=O)C[C@@H](CCCCCCCCCCC)OC(=O)CCCCCCCCCCC)[C@H](OC[C@H]2O[C@H](OP(=O)([O-])[O-])[C@H](NC(=O)C[C@H](O)CCCCCCCCCCC)[C@@H](OC(=O)C[C@H](O)CCCCCCCCCCC)[C@@H]2O)O[C@H](CO[C@]2(C(=O)[O-])C[C@@H](O[C@]3(C(=O)[O-])C[C@@H](O)[C@@H](O)[C@@H]([C@H](O)CO)O3)[C@@H](O[C@H]3O[C@H]([C@@H](O)CO)[C@@H](OP(=O)([O-])[O-])[C@H](O[C@H]4O[C@H]([C@H](O)CO[C@H]5O[C@H]([C@@H](O)CO)[C@@H](O)[C@H](O)[C@@H]5O)[C@@H](OP(=O)([O-])[O-])[C@H](O[C@H]5O[C@H](CO[C@H]6O[C@H](CO)[C@H](O)[C@H](O)[C@H]6O)[C@@H](O)[C@H](O[C@H]6O[C@H](CO)[C@@H](O)[C@H](O)[C@H]6O[C@H]6O[C@H](CO[C@H]7O[C@H]([C@@H](O)CO)[C@@H](O)[C@H](O)[C@@H]7O)[C@@H](O)[C@H](O)[C@H]6O)[C@H]5O)[C@@H]4O)[C@@H]3O)[C@@H]([C@H](O)CO)O2)[C@H]1OP(=O)([O-])OP(=O)([O-])OCC[NH3+]

The same reaction in each source database:
- ModelSEED rxn42910: H+ + lipid A-core + L-1-PHOSPHATIDYL-ETHANOLAMINE = DIACYLGLYCEROL + lipid A-core-pyrophosphoethanolamine
